ODAD2 (Homo sapiens): relations recorded in Comparative Toxicogenomics Database
Gene-to-gene relations here were derived automatically, often by joining two papers through a shared chemical. They need not mean that one gene acts on the other.

ODAD2 has its expression controlled by NOG [PMID 27188386]; TGFB1 [PMID 30165855].
ODAD2 is affected by (-)-epigallocatechin 3-gallate [PMID 22079256]; 17beta-estradiol [PMID 30165855]; Aflatoxin B2 alpha [PMID 30157460]; CGP 52608 [PMID 28238834]; all-trans-retinoic acid [PMID 21934132]; aristolochic acid A [PMID 33212167]; benzo[a]pyrene [PMID 27901495]; bis(2-ethylhexyl) phthalate [PMID 31163220]; dorsomorphin [PMID 27188386]; entinostat [PMID 27188386]; folic acid [PMID 21867686]; kojic acid [PMID 16595896]; methylmercury chloride [PMID 28001369]; paracetamol [PMID 26690555]; perfluorohexanesulfonic acid [PMID 25812627]; perfluorononanoic acid [PMID 25812627]; perfluorooctanoic acid [PMID 25812627]; phenylmercury acetate [PMID 27188386]; potassium chromate [PMID 22079256]; trichostatin A [PMID 24935251]; valproic acid [PMID 23179753, 24383497, 24935251, 25979313, 26272509, 27188386 and 1 more].
ODAD2 is in a complex with RORA.